A KEGG ortholog group

Reactions catalysed
  D-Glucose 1-phosphate + H2O <=> alpha-D-Glucose + Orthophosphate (R00947)

Pathways
  Glycolysis / Gluconeogenesis (map00010)
  Microbial metabolism in diverse environments (map01120)

Functional classification
  Enzymes > 3. Hydrolases > 3.1  Acting on ester bonds > 3.1.3  Phosphoric-monoester hydrolases > 3.1.3.10  this ortholog

This ortholog is glucose-1-phosphatase.
KEGG ortholog K20866
Symbol: yihX
EC: 3.1.3.10

Genes in model organisms
  Escherichia coli K-12 MG1655: yihX

Cross-references
  COG: COG1011
  GO: 0008877

References
  Kuznetsova E et al. Genome-wide analysis of substrate specificities of the Escherichia coli haloacid dehalogenase-like phosphatase family. J Biol Chem 281:36149-61 (2006) doi:10.1074/jbc.M605449200
